Drug: Bromfenac (INN)
KEGG drug D07541

Properties
- Formula: C15H12BrNO3
- Exact mass: 333.0001
- Mol weight: 334.16

Efficacy
- Analgesic, Anti-inflammatory, COX inhibitor

Targets
- PTGS1 (COX1)
- PTGS2 (COX2)

Pathways of the targets
- Arachidonic acid metabolism (hsa00590)

Class
- Anti-inflammatory
- DG01504  Nonsteroidal anti-inflammatory drug (NSAID)
- DG01906  Anti-inflammatory drug, acetic acid derivatives
- DG01898  Anti-inflammatory drug, phenylacetic acid derivative

Classification
- Anatomical Therapeutic Chemical (ATC) classification > S SENSORY ORGANS > S01 OPHTHALMOLOGICALS > S01B ANTIINFLAMMATORY AGENTS > S01BC Antiinflammatory agents, non-steroids > S01BC11 Bromfenac
- Drug groups > Anti-inflammatory > DG01504  Nonsteroidal anti-inflammatory drug (NSAID) > DG01906  Anti-inflammatory drug, acetic acid derivatives > DG01898  Anti-inflammatory drug, phenylacetic acid derivative > DG01128  Bromfenac
- Target-based classification of drugs > Enzymes > Oxidoreductases (EC1) > Prostaglandin synthase > PTGS1 (COX1)
- Target-based classification of drugs > Enzymes > Oxidoreductases (EC1) > Prostaglandin synthase > PTGS2 (COX2)

Comment
- Nonsteroidal anti-inflammatory drug (NSAID)
- ATC code: S01BC11
- Chemical structure group: DG01128
- Product (DG01128): D03163<JP/US>

Cross-references
- CAS: 91714-94-2
- PubChem: 51091863
- PDB-CCD: 27R[PDBj]
- LigandBox: D07541
- NIKKAJI: J34.696I
